Caption: OM, outer membrane; IM, inner membrane; PPP, pentose phosphate pathway; ED-EMP, Entner–Doudoroff pathway and Embden-Meyerhof-Parnas pathway; TCA, tricarboxylic acid cycle; E4P, erythrose-4-phosphate; PEP, phosphoenol-pyruvate; CHA, chorismate; 3-HBA, 3-hydroxybenzoate; 4-HBA, 4-hydroxybenzoate; PCA, protocatechuate; β-CM, β-carboxy-cis,cis-muconate; γ-CML, γ-carboxymuconolactone; β-KG EL, β-ketoadipate enol-lactone; β-KG, β-ketoadipate; β-KGCoA, β-ketoadipyl-CoA; SucCoA, succinyl-CoA; AcCoA, acetyl-CoA; PobA, 4-hydroxybenzoate-3-monooxygenase; PcaGH, protocatechuate 3,4-dioxygenase; PcaB, β-carboxy-cis,cis-muconate cycloisomerase; PcaC, γ-carboxymuconolactone decarboxylase; PcaD, β-ketoadipate enol-lactonase; PcaLM, β-ketoadipate succinyl-CoA transferase; and PcaF, β-ketoadipyl-CoA thiolase.
Paper: A functional 4-hydroxybenzoate degradation pathway in the phytopathogen Xanthomonas campestris is required for full pathogenicity. Jia-Yuan Wang, et al. Sci Rep. 2015;5:18456. PMC4682078, F1
Pathway figure: A functional 4-hydroxybenzoate degradation pathway in the phytopathogen Xanthomonas campestris is required for full pathogenicity
